SynGO synapse annotation of Gripap1
Organism: Rattus norvegicus
Type: Gene Ontology causal activity model
Rationale: this paper demonstrates that GRIPAP1(GRASP1) binds Rab4-GTP and is predominantly associated with Rab4-positive endosomes using EM and immunofluorescence co-localization of endogenous GRASP1 and Rab4, and live-imaging showed that GRASP1 moved together with mobile Rab4 endosomes in dendrites of hippocampal neurons (figure 3). These data together indicate that GRASP1 is localized to postsynaptic early endosome membrane by binding to Rab4 (extrinsic). 29/6/2017 Pim - There is synaptic context; "GRASP-1 is associated with punctate structures that occasionally extend beyond the dendritic shaft (arrowheads in Figure 3C), overlap with the synaptic markers PSD-95 (arrowheads in Figure 3D) and Bassoon (arrowheads in Figure 3E).. Experimental description: from M&M; "Primary hippocampal cultures were prepared from embryonic day 18 (E18) rat brains" "Anti-GRASP-1 (#5285) was generated by immunizing rabbits with GST-GRASP-1(1-378) and used for immuno electronmicroscopy." "The rat GRASP-1 (accession NM_053807) smartpool siRNA (cat# L-096315-01) was from Dharmacon". NCBI GenBank accession NM_053807 confirms GRASP-1 streetname refers to gene GRIPAP1. "GRASP-1 truncation constructs and GRASP-1 mutant lacking aa280-300 were made with PCR from full-length GRASP-1 cDNA 1 [28]. GRASP-1* rescue constructs were prepared by a PCR-based strategy to introduce four silent substitutions in the target site. The target sequence GCTCTCTGAGAAATTGAAA was modified into GCTTTCGGAAAAGTTGAAA." Nucleotide BLAST of this sequence confirmed this is gene GRIPAP1.
Gene products: Gripap1

Annotated activities:
1. activity of Gripap1 [cell-based assay, confocal microscopy, direct assay, electron microscopy, immunodetection assay: PMID 20098723]
   occurs in: extrinsic component of postsynaptic early endosome membrane (part of glutamatergic synapse (part of hippocampal formation)) [PMID 20098723]